AMP biosynthesis via salvage pathway in Roseobacter denitrificans (strain ATCC 33942 / OCh 114) (Erythrobacter sp. (strain OCh 114)) (Roseobacter denitrificans)

Class: Purine metabolism

Sub-pathway: AMP from adenine
Step 1 of 1: Adenine phosphoribosyltransferase, gene apt (RD1_2148), UniProt Q167V0, EC 2.4.2.7
  AMP + diphosphate = 5-phospho-alpha-D-ribose 1-diphosphate + adenine [RHEA:16609]
  Location: Cytoplasm
  Evidence for the pathway: by sequence model
